Automatic matches of the figure's words to Homo sapiens gene names (unchecked): CD44, HRAS, MMP2, CXCL12, CCL5

Caption: After binding to the ectodomain of the CD44v6 molecule, OPN is potent in inducing CRC colonization along with invasion and metastasis. Furthermore, OPN is able to activate the CD44v6 molecule through enabling the intracellular domain of the CD44v6 molecule to be phosphorylated, which is demonstrated to be able to upregulate the expression of genes encoding CCL5, CXCL12, and MMP2/9 (see ref. ). As a result, the invasive and metastatic capabilities of CRC cells improve (green line). In addition, the interaction between OPN and CD44v6 is able to promote the proliferation of CRC cells by activating the HRas/MAPK/ERK signaling pathway (red line)
Paper: CD44v6 engages in colorectal cancer progression. Lixin Ma, et al. Cell Death Dis. 2019 Jan;10(1):30. PMC6328617, F2
Pathway figure: CD44v6 engages in colorectal cancer progression
